rhizobactin 1021 biosynthesis

Organisms with evidence: Acinetobacter baumannii, Acinetobacter baumannii AYE, Pseudomonas aeruginosa PAO1, Sinorhizobium meliloti 1021, Halomonas elongata DSM 2581, Vibrio cholerae, Acinetobacter calcoaceticus, Acinetobacter haemolyticus
Source: MetaCyc
The source copy stores no step order; order and directions below are inferred from shared metabolites.

Steps:
1. L-aspartate 4-semialdehyde + L-glutamate <=> L-2,4-diaminobutanoate + 2-oxoglutarate (EC 2.6.1.76; R101-RXN)
   enzyme: diaminobutyrate aminotransferase [Acinetobacter baumannii], encoded by dat (P56744)
   enzyme: diaminobutyrate—2-oxoglutarate transaminase [Acinetobacter baumannii AYE], encoded by dat (B0VCM6); cofactors: pyridoxal 5'-phosphate
   enzyme: L-2,4-diaminobutyrate:2-ketoglutarate 4-aminotransferase [Pseudomonas aeruginosa], encoded by pvdH (Q9I168)
   enzyme: diaminobutyrate--2-oxoglutarate transaminase [Sinorhizobium meliloti], encoded by rhbA (RA1258)
   enzyme: diaminobutyrate-2-oxoglutarate transaminase [Halomonas elongata DSM 2581], encoded by ectB (HELO_2589); cofactors: pyridoxal 5'-phosphate; activated by K+
   enzyme: L-2,4-diaminobutyrate aminotransferase [Vibrio cholerae], encoded by VC1625 (D0WZF8)
2. H+ + L-2,4-diaminobutanoate => propane-1,3-diamine + CO2 (EC 4.1.1.86; 4.1.1.86-RXN)
   enzyme: L-2,4-diaminobutyrate decarboxylase [Sinorhizobium meliloti], encoded by rhbB (RA1259)
   enzyme: diaminobutyrate decarboxylase [Acinetobacter baumannii AYE], encoded by ddc (B0VCM7); cofactors: pyridoxal 5'-phosphate
   enzyme: L-2,4-diaminobutyrate decarboxylase [Vibrio cholerae], encoded by VC1625 (D0WZF8)
   enzyme: L-2,4-diaminobutyrate decarboxylase [Acinetobacter calcoaceticus], encoded by ddc (D0S1M8); cofactors: pyridoxal 5'-phosphate; activated by Ca2+ (allosteric)
3. propane-1,3-diamine + oxygen + NADPH => N-(3-aminopropyl)hydroxylamine + H2O + NADP+ (EC 1.14.13.M65; RXN-682)
   enzyme: 1,3-diaminopropane N-monooxygenase [Acinetobacter haemolyticus], encoded by acbB (I0IVM8)
   enzyme: 1,3-diaminopropane N-monooxygenase [Acinetobacter baumannii AYE], encoded by bfnB (B0VDT7)
   enzyme: 1,3-diaminopropane N-monooxygenase [Sinorhizobium meliloti], encoded by rhbE (RA1262)
4. acetyl-CoA + N-(3-aminopropyl)hydroxylamine => N-(3-aminopropyl)-N-hydroxyacetamide + coenzyme A (EC 2.3.1.M54; RXN-683)
   enzyme: N-(3-aminopropyl)hydroxylamine N-acetyltransferase [Sinorhizobium meliloti], encoded by rhbD (RA1261)
5. N-(3-aminopropyl)-N-hydroxyacetamide + citrate + ATP => (citryl)-N-(3-aminopropyl)-N-hydroxyacetamide + AMP + diphosphate + H+ (EC 6.3.2.-; RXN-684)
   enzyme: N-(3-aminopropyl)-N-hydroxyacetamide--citrate ligase [Sinorhizobium meliloti], encoded by rhbC (RA1260)
6. N-(3-aminopropyl)-N-hydroxyacetamide + (citryl)-N-(3-aminopropyl)-N-hydroxyacetamide + ATP => schizokinen + AMP + diphosphate + H+ (EC 6.3.2.-; RXN-19518)
   enzyme: N-(3-aminopropyl)-N-hydroxyacetamide--(citryl)-N-(3-aminopropyl)-N-hydroxyacetamide ligase [Sinorhizobium meliloti], encoded by rhbF (RA1263)
   follows step 4
7. schizokinen + octanoate + H+ => rhizobactin 1021 + H2O (RXN-685)
   no enzyme is linked to this step in the database

Genes (13): dat, pvdH, rhbA, ectB, VC1625, rhbB, ddc, acbB, bfnB, rhbE, rhbD, rhbC, rhbF

Identifier: PWY-761
Pathway class: Siderophore and Metallophore Biosynthesis
Expected taxonomic range: Pseudomonadota
